Curated chemical-gene interactions, Comparative Toxicogenomics Database
Organism: Oncorhynchus mykiss

The compound results in decreased expression of mRNA:
- STAR, TSPO (PMID 16551645)

The compound results in decreased expression of protein:
- NR3C1 (PMID 16551645)

Interactions in context:
- the compound inhibits the reaction [POMC protein results in increased abundance of Hydrocortisone] (PMID 16551645)

Compound: Salicylic Acid (MeSH D020156)
